Transcription factor: Mapk14 (mitogen-activated protein kinase 14)
Species: Mus musculus
Database: TRRUST v2
Content: regulatory links found by sentence-based text mining and checked by hand

Targets, direction not stated (1):
- Egr1 (early growth response 1): PMID 17327421
